Bifunctional enzyme IspD/IspF (gene ISPDF, UniProt A7H5V8, HMDBP12234)

Organism: Campylobacter jejuni subsp. doylei 269.97
EC: 2.7.7.60, 4.6.1.12
Specific function: Bifunctional enzyme that catalyzes the formation of 4-diphosphocytidyl-2-C-methyl-D-erythritol from CTP and 2-C-methyl-D-erythritol 4-phosphate (MEP) (IspD), and catalyzes the conversion of 4-diphosphocytidyl-2-C-methyl-D-erythritol 2-phosphate (CDP-ME2P) to 2-C-methyl-D-erythritol 2,4-cyclodiphosphate (ME-CPP) with a corresponding release of cytidine 5-monophosphate (CMP) (IspF).
Domains: IspD (PF01128), YgbB (PF02542)

Pathways:
Biosynthesis of secondary metabolites (map01110); isopentenyl diphosphate biosynthesis via DXP pathway; Terpenoid backbone biosynthesis (map00900)

Associated metabolites:
2-C-Methyl-D-erythritol

Gene Ontology:
Biological process: terpenoid biosynthetic process; isopentenyl diphosphate biosynthetic process, methylerythritol 4-phosphate pathway
Molecular function: metal ion binding; 2-C-methyl-D-erythritol 4-phosphate cytidylyltransferase activity; 2-C-methyl-D-erythritol 2,4-cyclodiphosphate synthase activity